Kinetic measurements of one enzymatic reaction
Homo sapiens: enoyl-[acyl-carrier-protein] reductase (NADPH) (EC 1.3.1.104), MECR (Q9BV79). Source: Structural enzymological studies of 2-enoyl thioester reductase of the human mitochondrial FAS II pathway: new insights into its substrate recognition properties (PMID 18479707).
  reverse direction; rate law Michaelis-Menten; recombinant; pH 7.5, 22 °C; Km(2-trans-Dodecenoyl-CoA) 3.6e-06 ± 6e-07 M, concentration(2-trans-Dodecenoyl-CoA) 1.25e-06 to 0.0002 M, kcat/Km(2-trans-Dodecenoyl-CoA) 9.9e+05 M^-1 s^-1, kcat 3.6 ± 0.25 s^-1, concentration(NADPH) 0.000125 M, concentration(unknown compound) 0.00027 mg/ml

Reaction: NADP+ + Lauroyl-CoA <-> H+ + NADPH + 2-trans-Dodecenoyl-CoA (SABIO-RK)